A biochemical reaction

[Equation]
Tetracenomycin F1 + Oxygen <=> Tetracenomycin D3 + H2O

[Compounds]
  H2O (C00001, H2O)
  Oxygen (C00007, O2)
  Tetracenomycin F1 (C12367, C20H14O7)
  Tetracenomycin D3 (C12368, C20H12O8)

[Substrate-product pairs]
  Tetracenomycin F1 / Tetracenomycin D3 (RC01658)

[Pathways]
  Biosynthesis of type II polyketide products (map01057)
  Metabolic pathways (map01100)
  Biosynthesis of secondary metabolites (map01110)

[Modules]
  Tetracenomycin C/8-demethyltetracenomycin C biosynthesis, tetracenomycin F2 => tetracenomycin C/8-demethyltetracenomycin C (M00783)

The reaction described above: tetracenomycin-F1:oxygen C5-monooxygenase
KEGG reaction R06700

[Enzymes]
  tetracenomycin-F1 monooxygenase (EC 1.13.12.21)

[Orthologs]
  tetracenomycin F1 monooxygenase (tcmH, K15969)
